Curated chemical-gene interactions, Comparative Toxicogenomics Database
Organism: Rattus norvegicus

Interactions in context:
- the compound inhibits the reaction [Acrolein results in increased cleavage of CASP3 protein] (PMID 31639409)
- the compound inhibits the reaction [Acrolein results in increased cleavage of CDH2 protein] (PMID 31639409)
- the compound inhibits the reaction [Acrolein results in increased phosphorylation of CREB1 protein] (PMID 31639409)
- the compound inhibits the reaction [Acrolein results in increased expression of GFAP protein] (PMID 31639409)
- the compound inhibits the reaction [Acrolein results in increased cleavage of IL1B protein] (PMID 31639409)
- the compound inhibits the reaction [Acrolein results in increased expression of and results in increased secretion of IL1B protein] (PMID 31639409)
- the compound inhibits the reaction [Acrolein results in increased expression of NLRP3 protein] (PMID 31639409)
- the compound inhibits the reaction [Acrolein results in increased cleavage of PARP1 protein] (PMID 31639409)
- the compound inhibits the reaction [Acrolein results in increased phosphorylation of RELA protein] (PMID 31639409)
- the compound inhibits the reaction [Acrolein results in decreased expression of SLC1A3 protein] (PMID 31639409)

Effects on cell and tissue processes:
- the compound inhibits the reaction [Acrolein results in decreased cellular metabolic process], in Astrocytes, Cell Line (PMID 31639409)

Compound: 3-(formylhydroxyamino)-2-(3-phenyl-1-propyl)butanoic acid (2,2-dimethyl-1-methylcarbamoyl-1-propyl)amide (MeSH C555398)
